# SPDEF (SAM pointed domain containing ETS transcription factor)

Organism: Homo sapiens
Source: CollecTRI
Content: signed transcription factor to target gene interactions collected from curated and text-mined resources

Activated targets (6):
- AGR2 (anterior gradient 2, protein disulphide isomerase family member): TRRUST; PMID 19786015
- CDH1 (cadherin 1): ExTRI, TRRUST; PMID 23449978
- MUC2 (mucin 2, oligomeric mucus/gel-forming): TRRUST; PMID 19786015
- SERPINB5 (serpin family B member 5): ExTRI, TRRUST; PMID 12907642, 15466179
- SPINK4 (serine peptidase inhibitor Kazal type 4): TRRUST; PMID 19786015
- SQSTM1 (sequestosome 1): ExTRI, TRRUST; PMID 12700667

Repressed targets (5):
- BIRC5 (baculoviral IAP repeat containing 5): ExTRI, GEREDB, NTNU curated; PMID 16897429, 18567002, 21446014
- MMP13 (matrix metallopeptidase 13): SIGNOR; PMID 22761428
- MMP9 (matrix metallopeptidase 9): ExTRI, GEREDB, SIGNOR, TRRUST; PMID 20550708, 22761428
- PLAU (plasminogen activator, urokinase): ExTRI, NTNU curated; PMID 18579687, 19830706, 21446014
- PLAUR (plasminogen activator, urokinase receptor): TRRUST; PMID 12907642

Targets with no sign in the literature, counted as activated by default (9):
- CDKN1A (cyclin dependent kinase inhibitor 1A): ExTRI, GEREDB, NTNU curated; PMID 20139077
- CDKN2A (cyclin dependent kinase inhibitor 2A): ExTRI, HTRI; PMID 19340300, 20139077
- CSF1R (colony stimulating factor 1 receptor): ExTRI; PMID 16357167
- ERBB2 (erb-b2 receptor tyrosine kinase 2): ExTRI; PMID 16357167
- ERVK-11 (endogenous retrovirus group K member 11): ExTRI; PMID 7565741
- KLK3 (kallikrein related peptidase 3): ExTRI, TRRUST; PMID 10625666, 16237704, 17483333
- PLG (plasminogen): ExTRI; PMID 18579687, 21446014
- SPDEF (SAM pointed domain containing ETS transcription factor): ExTRI; PMID 16357167, 17483333, 21446014, 21779485, 23449978
- STMN1 (stathmin 1): ExTRI; PMID 22378487
